GprA/B mediated signalling resulting in sexual development of A
Development in Aspergillus. P. Krijgsheld, et al. Stud Mycol. 2013 Mar 15;74(1):1-29. PMC3563288, Fig. 7

GprA/B mediated signalling resulting in sexual development of A. nidulans. Signalling involves the heterotrimeric G-protein consisting of SfaD, GpgA and FadA. FadA bound to GTP activates a MAP kinase cascade (hypothetical protein AN2067.2, SteC, hypothetical protein AN3422.2 and MpkB). This in turn, activates the regulators NsdD and SteA that induce sexual development. In addition, SteA inhibits MedA that is also involved in activating sexual development. StuA, NsdC, and NosA also activate the sexual development program, while FlbC and FlbE are repressors of this pathway. RosA is a transcriptional inhibitor of veA, nsdD, nosA and stuA. (Adapted from , ).
